Causal activity model. Organism: Homo sapiens.

1. G protein-coupled photoreceptor activity, enabled by OPN4 [direct assay: PMID 15674244, PMID 35274137]
   input: GNAI1 [PMID 35274137]
   occurs in: plasma membrane [PMID 35274137]
   part of: adenylate cyclase-inhibiting G protein-coupled receptor signaling pathway (part of phototransduction) [PMID 35274137]
   small-molecule activator (+): all-trans-retinal
   directly positively regulates (+) step 2 (GNAI1 G protein activity) [author statement supported by traceable reference: PMID 31097585]

2. G protein activity, enabled by GNAI1 [direct assay: PMID 33762731]
   occurs in: cytoplasmic side of plasma membrane [PMID 17635935]
   part of: adenylate cyclase-inhibiting G protein-coupled receptor signaling pathway [PMID 34239069]
   directly negatively regulates (-) step 3 (ADCY6 adenylate cyclase activity) [direct assay: PMID 33762731]

3. adenylate cyclase activity, enabled by ADCY6 [direct assay: PMID 17916776, PMID 23842570]
   output: 3',5'-cyclic AMP [PMID 17916776, PMID 23842570]
   part of: adenylate cyclase-activating G protein-coupled receptor signaling pathway [PMID 17110384]

Gene products: ADCY6, GNAI1, OPN4

Model: Light signaling mediated by OPN4 photoreceptor via G-alpha-i (inhibitory) (Human)